pregnenolone biosynthesis

Source: MetaCyc pathway diagram

Identifier: PWY66-377

Processes:
1. O2 + 2 a reduced adrenodoxin + cholesterol + 2 H+ => (22R)-hydroxycholesterol + H2O + 2 an oxidized adrenodoxin
   catalysed by: DWF4; CYP11A1 [membrane]
2. O2 + (22R)-hydroxycholesterol + 2 a reduced adrenodoxin + 2 H+ => (20R,22R)-dihydroxycholesterol + 2 an oxidized adrenodoxin + H2O
   catalysed by: CYP11A1 [membrane]
3. (20R,22R)-dihydroxycholesterol + O2 + 2 a reduced adrenodoxin + 2 H+ => 2 H2O + 4-methylpentanal + pregnenolone + 2 an oxidized adrenodoxin
   catalysed by: CYP11A1 [membrane]
